Kinase or kinase group: FLT1 (fms related receptor tyrosine kinase 1)
Species: Homo sapiens
Database: Phospho.ELM

Substrates and sites (1):
- FLT1 (fms related receptor tyrosine kinase 1): Y1213 FNSGSSDDVRYVNAFKFMSLE; Y1242 LPNATSMFDDYQGDSSTLLAS; Y1327 KIACCSPPPDYNSVVLYSTPP; Y1333 PPPDYNSVVLYSTPPI; PMID 11513746, 9722576
